MNXR180877: phospholipase D (18:1(9Z)/18:1(9Z))

Reaction: 1,2-di-(9Z)-octadecenoyl-sn-glycerol 3-phosphate + ethanolamine = phosphatidylethanolamine (18:1(9Z)/18:1(9Z)) + H2O
Not balanced or not checked.

The same reaction in each source database:
- ModelSEED rxn35204 (phospholipase D (18:1(9Z)/18:1(9Z)); R_PLPSD1819Z1819Z): H2O + phosphatidylethanolamine (18:1(9Z)/18:1(9Z)) = H+ + Aminoethanol + 1,2-di-(9Z)-octadecenoyl-sn-glycerol 3-phosphate
